A lipid-related gene of Drosophila melanogaster (LIPID MAPS Proteome Database).

Catalytic Activity: Palmitoyl-CoA + [protein]-L-cysteine = [protein]-S-palmitoyl-L-cysteine + CoA.
Similarity: Belongs to the DHHC palmitoyltransferase family.
Similarity: Contains 1 DHHC-type zinc finger.
Similarity: Contains DHHC-type zinc finger.
GO function: protein-cysteine S-palmitoyltransferase activity (ISS); zinc ion binding (IEA)
GO process: protein palmitoylation (ISS)
GO component: endoplasmic reticulum (IDA); integral component of membrane (IEA)
Domains: Zinc finger, DHHC-type, palmitoyltransferase

Name of this entry: CG4676, CG4676 gene product from transcript CG4676-RA (Drosophila melanogaster).